Organism: Cereibacter sphaeroides (Rhodobacter sphaeroides)

Sub-pathway: glycolate from 2-phosphoglycolate
Step 1 of 1: Phosphoglycolate phosphatase, gene cbbZ, UniProt P95650, EC 3.1.3.18
  2-phosphoglycolate + H2O = glycolate + phosphate [RHEA:14369]
  Cofactors: Mg(2+)
  Evidence for the pathway: by sequence model

Pathway: glycolate biosynthesis (organic acid metabolism) in Cereibacter sphaeroides (Rhodobacter sphaeroides).
